hexyl 2,5-dichlorophenylphosphoroamidate
Gallus gallus, Comparative Toxicogenomics Database, MeSH C066606

Hexyl 2,5-dichlorophenylphosphoroamidate results in decreased activity of protein:
- PNPLA6 (PMID 9486944)

Interactions in context:
- Bromosuccinimide inhibits the reaction [[hexyl 2,5-dichlorophenylphosphoroamidate co-treated with Copper Sulfate] results in increased hydrolysis of ALB protein] (PMID 34022193)
- [hexyl 2,5-dichlorophenylphosphoroamidate co-treated with Copper Sulfate] results in increased hydrolysis of ALB protein (PMID 34022193)
- Zinc Sulfate inhibits the reaction [[hexyl 2,5-dichlorophenylphosphoroamidate co-treated with Copper Sulfate] results in increased hydrolysis of ALB protein] (PMID 34022193)
